MNXR104765: Thiol:disulfide reductase (DsbG)

Reaction: Periplasmic disulfide isomerase/thiol-disulphide oxidase (reduced) [side 1] + Fused thiol:disulfide interchange protein (oxidized) [side 2] = Fused thiol:disulfide interchange protein (reduced) [side 2] + Periplasmic disulfide isomerase/thiol-disulphide oxidase (oxidized) [side 1]
Not balanced or not checked. Transport between compartments.
Compounds:
- Periplasmic disulfide isomerase/thiol-disulphide oxidase (reduced) (MNXM12615; biggM:dsbgrd), H4*, charge 0, SMILES [H][*]([H])([H])[H]
- Fused thiol:disulfide interchange protein (oxidized) (MNXM97001; biggM:dsbdox), H4*, charge 0, SMILES [H][*]([H])([H])[H]
- Fused thiol:disulfide interchange protein (reduced) (MNXM8620; biggM:dsbdrd), H4*, charge 0, SMILES [H][*]([H])([H])[H]
- Periplasmic disulfide isomerase/thiol-disulphide oxidase (oxidized) (MNXM97003; biggM:dsbgox), H4*, charge 0, SMILES [H][*]([H])([H])[H]

The same reaction in each source database:
- BiGG TDSR2 (Thiol:disulfide reductase (DsbG)): Fused thiol:disulfide interchange protein (oxidized) [cytosol] + Periplasmic disulfide isomerase/thiol-disulphide oxidase (reduced) [periplasm] = Fused thiol:disulfide interchange protein (reduced) [cytosol] + Periplasmic disulfide isomerase/thiol-disulphide oxidase (oxidized) [periplasm]
- ModelSEED rxn09293 (thiol:disulfide reductase (DsbG); TDSR2): fused thiol:disulfide interchange protein (reduced) [inside] + periplasmic disulfide isomerase/thiol-disulphide oxidase (oxidized) [outside] = fused thiol:disulfide interchange protein (oxidized) [inside] + periplasmic disulfide isomerase/thiol-disulphide oxidase (reduced) [outside]
